MNXR121731: reaction in the MetaNetX namespace

Reaction: N6-(3-methylbut-2-en-1-yl)-adenosine37 in tRNA + a reduced two electron carrier + O2 = cis-hydroxy-prenyl-tRNA + Acceptor + H2O
Not balanced or not checked.

The same reaction in each source database:
- MetaCyc RXN-4544: N6-(3-methylbut-2-en-1-yl)-adenosine37 in tRNA + dioxygen + a reduced two electron carrier => cis-hydroxy-prenyl-tRNA + H2O + an oxidized electron carrier
